Source: MetaCyc pathway diagram

Processes:
1. H2O + 1-ethyl-4-hydroxybenzene + A => A(H2) + S-1-(4-hydroxyphenyl)-ethanol
   catalysed by: p-ethylphenol methylhydroxylase (PchF, PchC)
2. NAD+ + S-1-(4-hydroxyphenyl)-ethanol => 4-hydroxyacetophenone + H+ + NADH
   catalysed by: ChnA; S-1-(4-hydroxyphenyl)-ethanol dehydrogenase
3. 2 H2O + ATP + 4-hydroxyacetophenone + CO2 => 4-hydroxybenzoyl-acetate + 2 phosphate + AMP + 3 H+
   catalysed by: 4-hydroxyacetophenone carboxylase (XccC, XccB, XccA)
4. coenzyme A + 4-hydroxybenzoyl-acetate + ATP => diphosphate + AMP + 4-hydroxybenzoyl-acetyl-CoA
   catalysed by: AcsA
5. coenzyme A + 4-hydroxybenzoyl-acetyl-CoA => acetyl-CoA + 4-hydroxybenzoyl-CoA
   catalysed by: TioL
6. a reduced 2[4Fe-4s] ferredoxin + 4-hydroxybenzoyl-CoA + 2 H+ => H2O + an oxidized 2[4Fe-4s] ferredoxin + benzoyl-CoA
   catalysed by: 4-hydroxybenzoyl-CoA reductase (HbaC, HbaD, HbaB); 4-hydroxybenzoyl-CoA reductase (HcrB, HcrC, HcrA)

The pathway described above is: 4-ethylphenol degradation (anaerobic)

Identifier: PWY-6080
